N1a-N1b:*-C5a:C1b-C1b; N1a-N1b:*-C5a:C1b-C1b; N1b-N1c:*-C5a:C1b+C1b-C1b+C1b
KEGG reaction class RC02392 (atom-type changes at the reaction centre, the different atoms and the matched atoms)

[Substrate-product pairs]
  Spermidine / N1,N5,N10-Tricoumaroyl spermidine

[Reactions]
  3 p-Coumaroyl-CoA + Spermidine <=> N1,N5,N10-Tricoumaroyl spermidine + 3 CoA (R08983)

[Pathways]
  Phenylpropanoid biosynthesis (rn00940)
